A biochemical reaction

## Equation
2 alpha-Isomaltosyl-(1->4)-maltotriose <=> alpha-Isomaltosyl-(1->3)-alpha-isomaltosyl-(1->4)-maltotriose + Maltotriose

## Compounds
Maltotriose (C01835, C18H32O16)
alpha-Isomaltosyl-(1->4)-maltotriose (C22497, C30H52O26)
alpha-Isomaltosyl-(1->3)-alpha-isomaltosyl-(1->4)-maltotriose (C22498)

This reaction is alpha-isomaltosyl-(1->3)-1,4-alpha-D-glucan:1,4-alpha-D-glucan 3-alpha-isomaltosyltransferase.
KEGG reaction R12984

## Enzymes
isomaltosyltransferase (EC 2.4.1.387)

## Cross-references
RHEA: 70186 70190
